Relations of Homo sapiens FIGNL2 in Comparative Toxicogenomics Database, through Pathway Commons
Pathway Commons computed the links between genes from records about chemicals. Many just mean that two genes share a chemical or a treatment in the cited papers.

FIGNL2 has its expression controlled by ESR2.
FIGNL2 is affected by 17beta-estradiol [PMID 20404318]; Silver [PMID 27131904, 28959546]; atrazine [PMID 22378314]; benzo[a]pyrene [PMID 27901495]; bisphenol A [PMID 31601247]; butanal [PMID 26079696]; fulvestrant [PMID 31601247]; lead(0) [PMID 28903495]; urethane [PMID 28818685]; valproic acid [PMID 29154799].